Reactions of EC class 1.21.1 outside named pathways (BKMS-react)

- iodotyrosine deiodinase (EC 1.21.1.1): L-tyrosine + NADP+ + iodide = 3-iodo-L-tyrosine + NADPH + H+
   note: The enzyme activity has only been demonstrated in the direction of 3-deiodination. Present in a transmembrane flavoprotein. Requires FMN; natural substrates
   ids: MetaCyc RXN-11330,RXN-13402; BRENDA BR49225,BR51397
- iodotyrosine deiodinase (EC 1.21.1.1): 3-iodo-L-tyrosine + NADP+ + iodide = 3,5-diiodo-L-tyrosine + NADPH + H+
   note: The enzyme activity has only been demonstrated in the direction of 3-deiodination. Present in a transmembrane flavoprotein. Requires FMN; natural substrates
   ids: MetaCyc RXN-11331; BRENDA BR49226